MNXR130924: sterol esterase

Reaction: hexadecanoate (MNXM108) + H(+) (MNXM1) + Cholesterol (MNXM726123) = cholesteryl hexadecanoate (MNXM730833) + H2O (WATER)
Mass and charge balanced.
Compounds:
- hexadecanoate (MNXM108; chebi:7896), C16H31O2, charge -1, SMILES CCCCCCCCCCCCCCCC(=O)[O-]
- H(+) (MNXM1; mnx:PROTON), H, charge 1, SMILES [H+]
- Cholesterol (MNXM726123; sabiorkM:1964), C27H46O, charge 0, SMILES CC(C)CCC[C@@H](C)[C@H]1CC[C@H]2[C@@H]3CC=C4C[C@@H](O)CC[C@]4(C)[C@H]3CC[C@]12C
- cholesteryl hexadecanoate (MNXM730833; chebi:3663), C43H76O2, charge 0, SMILES CCCCCCCCCCCCCCCC(=O)O[C@H]1CC[C@@]2(C)C(=CC[C@H]3[C@@H]4CC[C@H]([C@H](C)CCCC(C)C)[C@@]4(C)CC[C@@H]32)C1
- H2O (WATER; mnx:WATER), H2O, charge 0, SMILES [H]O[H]
EC numbers: 3.1.1.13 (sterol esterase)

The same reaction in each source database:
- SABIO-RK 11929: H2O + Cholesteryl palmitate = Cholesterol + Palmitate
